# CYP17A1, cytochrome P450, family 17, subfamily A, polypeptide 1 (Homo sapiens)

Lipid-related gene in the LIPID MAPS Proteome Database (LMP002632). Gene ID 1586. UniProt P05093.

Synonyms: CPT7; CYP17; P450C17; S17AH
Map Location: 10q24.3
EC Number: 1.14.99.9
Summary: This gene encodes a member of the cytochrome P450 superfamily of enzymes. The cytochrome P450 proteins are monooxygenases which catalyze many reactions involved in drug metabolism and synthesis of cholesterol, steroids and other lipids. This protein localizes to the endoplasmic reticulum. It has both 17alpha-hydroxylase and 17,20-lyase activities and is a key enzyme in the steroidogenic pathway that produces progestins, mineralocorticoids, glucocorticoids, androgens, and estrogens. Mutations in this gene are associated with isolated steroid-17 alpha-hydroxylase deficiency, 17-alpha-hydroxylase/17,20-lyase deficiency, pseudohermaphroditism, and adrenal hyperplasia. [provided by RefSeq, Jul 2008]
Catalytic Activity: 17-alpha-hydroxyprogesterone = androst-4-ene- 3,17-dione + acetaldehyde.
Catalytic Activity: A C(21)-steroid + (reduced NADPH--hemoprotein reductase) + O(2) = a 17-alpha-hydroxy-C(21)-steroid + (oxidized NADPH--hemoprotein reductase) + H(2)O.
Cofactor: Name=heme; Xref=ChEBI
Disease: Adrenal hyperplasia 5 (AH5) [MIM
Enzyme Regulation: Regulated predominantly by intracellular cAMP levels.
Function: Conversion of pregnenolone and progesterone to their 17- alpha-hydroxylated products and subsequently to dehydroepiandrosterone (DHEA) and androstenedione. Catalyzes both the 17-alpha-hydroxylation and the 17,20-lyase reaction. Involved in sexual development during fetal life and at puberty.
Pathway: Lipid metabolism; steroid biosynthesis.
Ptm: Phosphorylation is necessary for 17,20-lyase, but not for 17- alpha-hydroxylase activity.
Similarity: Belongs to the cytochrome P450 family.
Subcellular Location: Membrane .
KEGG pathways: Ovarian steroidogenesis; Prolactin signaling pathway; Steroid hormone biosynthesis
GO function: 17-alpha-hydroxyprogesterone aldolase activity (IEA); heme binding (IDA); iron ion binding (IEA); oxygen binding (TAS); steroid 17-alpha-monooxygenase activity (IDA)
GO process: adrenal gland development (IEA); androgen biosynthetic process (TAS); biphenyl metabolic process (IEA); cellular response to antibiotic (IEA); cellular response to gonadotropin stimulus (IEA); cellular response to lipopolysaccharide (IEA); dibenzo-p-dioxin metabolic process (IEA); glucocorticoid biosynthetic process (TAS); hippocampus development (IEA); hormone biosynthetic process (IDA); Leydig cell differentiation (IEA); ovulation (IEA); phenol-containing compound metabolic process (IEA); phthalate metabolic process (IEA); positive regulation of steroid hormone biosynthetic process (IEA); progesterone metabolic process (IDA); response to acetate (IEA); response to cAMP (IEA); response to cytokine (IEA); response to drug (IEA); response to fungicide (IEA); response to herbicide (IEA); response to insecticide (IEA); response to ionizing radiation (IEA); response to methylmercury (IEA); response to nutrient levels (IEA); response to retinoic acid (IEA); response to steroid hormone (IEA); sex differentiation (TAS); small molecule metabolic process (TAS); steroid biosynthetic process (TAS); steroid metabolic process (IDA); sterol metabolic process (TAS); xenobiotic metabolic process (TAS)
GO component: axon (IEA); endoplasmic reticulum (NAS); endoplasmic reticulum membrane (TAS); mitochondrion (IEA); neuronal cell body (IEA)
Domains: Cytochrome P450; Cytochrome P450, E-class, group I; Cytochrome P450, conserved site